RHEA:42276: branched-chain beta-ketoacyl-[acyl-carrier-protein] synthase

Enzyme classification: EC 2.3.1.300, branched-chain beta-ketoacyl-[acyl-carrier-protein] synthase
Equation: (2S)-2-methylbutanoyl-CoA + malonyl-[ACP] + H(+) = (4S)-4-methyl-3-oxohexanoyl-[ACP] + CO2 + CoA
Participants:
- (2S)-2-methylbutanoyl-CoA [(S)-2-methylbutanoyl-CoA(4−)]: CHEBI:88166; formula C26H40N7O17P3S, charge -4; SMILES CC[C@H](C)C(=O)SCCNC(=O)CCNC(=O)[C@H](O)C(C)(C)COP(=O)([O-])OP(=O)([O-])OC[C@H]1O[C@@H](n2cnc3c(N)ncnc32)[C@H](O)[C@@H]1OP(=O)([O-])[O-]
- malonyl-[ACP]: GENERIC:9623; reactive part O-(S-malonylpantetheine-4'-phosphoryl)-L-serine residue (CHEBI:78449)
- H(+) [hydron]: CHEBI:15378; formula H, charge 1; SMILES [H+]
- (4S)-4-methyl-3-oxohexanoyl-[ACP]: GENERIC:17148; reactive part O{S-[(4S)-4-methyl-3-oxohexanoyl]pantetheine-4'-phosphoryl}serine residue (CHEBI:167462)
- CO2 [carbon dioxide]: CHEBI:16526; formula CO2, charge 0; SMILES O=C=O
- CoA [coenzyme A(4−)]: CHEBI:57287; formula C21H32N7O16P3S, charge -4; SMILES CC(C)(COP(=O)([O-])OP(=O)([O-])OC[C@H]1O[C@@H](n2cnc3c(N)ncnc32)[C@H](O)[C@@H]1OP(=O)([O-])[O-])[C@@H](O)C(=O)NCCC(=O)NCCS
Reaction SMILES (left to right): CC[C@H](C)C(=O)SCCNC(=O)CCNC(=O)[C@H](O)C(C)(C)COP(=O)([O-])OP(=O)([O-])OC[C@H]1O[C@@H](N2C=NC3=C2N=CN=C3N)[C@H](O)[C@@H]1OP(=O)([O-])[O-].*N[C@@H](COP(=O)([O-])OCC(C)(C)[C@@H](O)C(=O)NCCC(=O)NCCSC(=O)CC(=O)[O-])C(*)=O.[H+]>>*N[C@@H](COP(=O)([O-])OCC(C)(C)[C@@H](O)C(=O)NCCC(=O)NCCSC(=O)CC(=O)[C@@H](C)CC)C(*)=O.O=C=O.CC(C)(COP(=O)([O-])OP(=O)([O-])OC[C@H]1O[C@@H](N2C=NC3=C2N=CN=C3N)[C@H](O)[C@@H]1OP(=O)([O-])[O-])[C@@H](O)C(=O)NCCC(=O)NCCS
Status: approved, chemically balanced.
Gene Ontology function: GO:0004315 3-oxoacyl-[acyl-carrier-protein] synthase activity
Cross-references: MetaCyc RXN-21612
Specific form of: a fatty acyl-[ACP] + malonyl-[ACP] + H(+) = a 3-oxoacyl-[ACP] + holo-[ACP] + CO2 (RHEA:22836)

Enzymes curated in Swiss-Prot (3 proteins, 2 organisms):
- Bacillus subtilis (strain 168): fabHB, Beta-ketoacyl-[acyl-carrier-protein] synthase III 2 (O07600; physiological direction left-to-right; experimental; PMID:10629181); fabHA, Beta-ketoacyl-[acyl-carrier-protein] synthase III 1 (O34746; physiological direction left-to-right; experimental; PMID:10629181)
- Listeria monocytogenes serotype 1/2a (strain 10403S): fabH, Beta-ketoacyl-[acyl-carrier-protein] synthase III (C0LNR0; physiological direction left-to-right; experimental; PMID:19863661)

Literature: PMID:30327559, PMID:9721286, PMID:10629181, PMID:19863661
